TNS2 (Homo sapiens): relations recorded in Comparative Toxicogenomics Database

TNS2 is affected by 2,3,7,8-tetrachlorodibenzodioxine [PMID 20106945, 21215274]; Aflatoxin B2 alpha [PMID 30157460]; FR900359 [PMID 37730182]; N(alpha)-methyl-L-tryptophan [PMID 31054353]; Resveratrol [PMID 23557933]; Selenium [PMID 19244175]; Vitamin E [PMID 19244175]; acrolein [PMID 32845096]; acrylamide [PMID 32763439]; aflatoxin B1 [PMID 30157460]; benzo[a]pyrene [PMID 27901495, 30157460]; bisphenol A [PMID 30951980, 32156529, 33476716]; butanal [PMID 26079696]; caffeine [PMID 35688186]; cisplatin [PMID 27392435]; cobalt dichloride [PMID 19376846]; cyclosporin A [PMID 20106945, 27989131]; dexamethasone [PMID 25047013]; dicrotophos [PMID 28302478]; doxorubicin [PMID 29803840]; ethylparaben [PMID 37690743]; genistein [PMID 26865667]; leflunomide [PMID 28988120]; ozone [PMID 32845096]; paracetamol [PMID 21420995, 29067470, 33387578].
TNS2 is affected by silicon dioxide [PMID 25895662]; sunitinib [PMID 31533062]; valproic acid [PMID 29154799].